Kyoto Encyclopedia of Genes and Genomes (KEGG) for the nucleotide excision repair pathway
A subset of CB002 xanthine analogs bypass p53-signaling to restore a p53 transcriptome and target an S-phase cell cycle checkpoint in tumors with mutated-p53. Liz Hernandez Borrero, et al. eLife. 2021;10:e70429. PMC8321552, SF2_10

KEGG analysis of analog #4 differentially regulated genes was found to be enriched for the DNA replication pathway, adjp equal 2.18×10−2.

Text mining of the figure suggests these Homo sapiens genes: GCGR, TRBV20OR9-2, TRA, TRB, TRD, TRG, CCDC80, CDKL1, CDKL2, CDKL3, CDKL4, CDKL5, CDK3, CDK4, CDK5, CDK6, CDK7, CDK8, CDK9, CDK10, CDK11A, CDK11B, CDK12, CDK13, CDK14, CDK15, CDK16, CDK17, CDK18, CDK19, CDK20, CDK1, CDK2, ERCC3, GTF2H5, UBE2K, DDR1, CCNH, ERCC2, GTF2H1, GTF2H2, GTF2H3, GTF2H4, DDB1, DDB2, NPC2, DNAH8, PUS10, XPC, CETN2, RAD23B, ERCC4, CSH2, ERCC6, ERCC8, CSH1, HSPA9, XPA, RPA1, RPA2, RPA3, ERCC5
